Pathway figure: Migration of opioid-containing immune cells and opioid release within inflamed tissue
Paper: Neuroimmune Interaction in the Regulation of Peripheral Opioid-Mediated Analgesia in Inflammation. Susan Hua. Front Immunol. 2016;7:293. PMC4970451, F1
Candidate Homo sapiens genes, from OCR of the figure and alias matching: ICAM1, CXCL8, IL1B

Caption: Migration of opioid-containing immune cells and opioid release within inflamed tissue. Adhesion molecules interact with their respective ligands to facilitate endothelial transmigration of immune cells. In response to stress or releasing agents (e.g., CRF, IL-1, and CXCL8), the immune cells secrete opioid peptides. Opioid peptides or exogenous opioids bind to opioid receptors on primary afferent neurons, leading to analgesia. The immune cells, depleted of opioids, then migrate to regional lymph nodes. The arrows denote an increased expression within inflamed tissue of cell adhesion molecules, opioid receptors, endogenous opioid peptides, and receptors for ligands that trigger opioid release on the surface of immune cells (e.g., CXCR2, IL-1 receptors, and CRF receptors). All these enhance the analgesic activity of the peripheral opioid pathway in inflammatory conditions. Figure adapted from Ref. ().
